2-deoxy-D-ribofuranose 1-phosphate(2-) (Homo sapiens): relations recorded in Recon X
These relations were computed from reaction records, so a cited paper may support only one of the underlying steps.

2-deoxy-D-ribofuranose 1-phosphate(2-) is produced from 2'-deoxyadenosine [PMID 6087295, 9305963]; 2'-deoxyguanosine [PMID 2104852, 3029074, 6087295, 6771276, 9305963]; 2'-deoxyinosine [PMID 2104852, 3029074, 6087295, 6771276, 9305963, 14706628]; 2'-deoxyuridine [PMID 1590793, 6087295, 7284378, 7488099, 9305963, 11278417 and 3 more]; 2-deoxy-D-ribose 5-phosphate(2-) [PMID 3023765]; thymidine [PMID 718961, 1590793, 7028324, 7284378, 9693094, 14725767].
2-deoxy-D-ribofuranose 1-phosphate(2-) is used to produce 2'-deoxyadenosine [PMID 6087295, 9305963]; 2'-deoxyguanosine [PMID 2104852, 3029074, 6087295, 6771276, 9305963]; 2'-deoxyinosine [PMID 2104852, 3029074, 6087295, 6771276, 9305963, 14706628]; 2'-deoxyuridine [PMID 1590793, 6087295, 7284378, 7488099, 9305963, 11278417 and 3 more]; 2-deoxy-D-ribose [PMID 9693094]; 2-deoxy-D-ribose 5-phosphate(2-) [PMID 3023765]; thymidine [PMID 718961, 1590793, 7028324, 7284378, 9693094, 14725767].
2-deoxy-D-ribofuranose 1-phosphate(2-) reacts with adenine [PMID 6087295, 9305963]; guanine [PMID 2104852, 3029074, 6087295, 6771276, 9305963]; hypoxanthine [PMID 2104852, 3029074, 6087295, 6771276, 9305963, 14706628]; thymine [PMID 718961, 1590793, 7028324, 7284378, 9693094, 14725767]; uracil [PMID 1590793, 6087295, 7284378, 7488099, 9305963, 11278417 and 3 more].